Organism: Homo sapiens

Receptors in cell-cell communication lists:
IL1RL2 (Interleukin-1 receptor-like 2): listed by CellTalkDB, ConnectomeDB2025, Guide to Pharmacology (via LIANA), LRdb, NicheNet v1, NicheNet v2, OmniPath ligrecextra, connectomeDB2020; secreted ligand; predicted; stimulation; PMID 11466363, 30452921, 14734551
IL1RAP (Interleukin-1 receptor accessory protein): listed by ConnectomeDB2025, Guide to Pharmacology (via LIANA), NicheNet v1, NicheNet v2, OmniPath ligrecextra; predicted; stimulation; PMID 14734551
IL1RAP+IL1RL2: listed by CellChatDB (via LIANA), CellPhoneDB (via LIANA), ICELLNET (via LIANA), LIANA consensus, OmniPath ligrecextra; PMID 24332029, 25673295, 20959797
IL1RL2+IL1RAP: listed by CellChatDB v2, CellPhoneDB v5, ICELLNET v2; IL1 signalling; secreted signaling; KEGG: hsa04060; Signaling by Interleukin; ligand-receptor; Cytokine: IL1 family; PMID 20959797, 24332029, 25673295
IL36RN (Interleukin-36 receptor antagonist protein): listed by CellTalkDB, LRdb, OmniPath ligrecextra; PMID 29180446

Ligand: IL36A
Protein name: Interleukin-36 alpha